Enzyme: ipsdienol dehydrogenase
EC 1.1.1.386
Class: Oxidoreductases > Acting on the CH-OH group of donors > With NAD+ or NADP+ as acceptor
Systematic name: (R)-ipsdienol:NAD(P)+ oxidoreductase
Also called: IDOLDH

Reaction
(R)-ipsdienol + NAD(P)+ = ipsdienone + NAD(P)H + H+

Reactions in KEGG
(R)-Ipsdienol + NAD+ <=> Ipsdienone + NADH + H+ (R10918)
(R)-Ipsdienol + NADP+ <=> Ipsdienone + NADPH + H+ (R10919)

Substrates
(R)-ipsdienol; NAD+; NADP+

Products
ipsdienone; NADH; NADPH; H+

Pathways
Monoterpenoid biosynthesis (map00902)
Biosynthesis of secondary metabolites (map01110)

Comment
The enzyme is involved in pheromone production by the pine engraver beetle, Ips pini.

Orthologs
ipsdienol dehydrogenase (IDOLDH, K20142)

History
EC 1.1.1.386 created 2015

References
Figueroa-Teran R et al. Ipsdienol dehydrogenase (IDOLDH): a novel oxidoreductase important for Ips pini pheromone production. Insect Biochem Mol Biol 42:81-90 (2012) PMID:22101251
